Olfr151 (MGI:MGI:2661338)
Organism: Mus musculus
Type: Gene Ontology causal activity model

Annotated activities:
- Or8a1 acts causally upstream of or within sensory perception of smell [sequence alignment: PMID 14611657]
- Or8a1 acts causally upstream of or within G protein-coupled receptor signaling pathway [sequence alignment: PMID 14611657]
- Or8a1 has olfactory receptor activity [sequence alignment: PMID 14611657]
Other statements:
- Or8a1 (located in membrane) [sequence alignment: PMID 14611657]